Organism: Homo sapiens
Source: iPTMnet

Substrates (phosphorylation sites) (1):
- DENND3 (DENN domain containing 3): S472 (SIGNOR); S490 (SIGNOR); PMID 25925668

Enzyme: ULK2 (unc-51 like autophagy activating kinase 2)
